Chorismate biosynthesis in Shewanella baltica (strain OS185)

Class: Metabolic intermediate biosynthesis

Sub-pathway: chorismate from D-erythrose 4-phosphate and phosphoenolpyruvate
Step 2 of 7: 3-dehydroquinate synthase, gene aroB (Shew185_4083), UniProt A6WTR1, EC 4.2.3.4
  7-phospho-2-dehydro-3-deoxy-D-arabino-heptonate = 3-dehydroquinate + phosphate [RHEA:21968]
  Cofactors: Co(2+), Zn(2+), NAD(+)
  Location: Cytoplasm
  Function: Catalyzes the conversion of 3-deoxy-D-arabino-heptulosonate 7-phosphate (DAHP) to dehydroquinate (DHQ).
  Evidence for the pathway: by sequence model
Step 3 of 7: 3-dehydroquinate dehydratase, gene aroQ (Shew185_3854), UniProt A6WT39, EC 4.2.1.10
  3-dehydroquinate = 3-dehydroshikimate + H2O [RHEA:21096]
  Evidence for the pathway: by sequence model
Step 4 of 7: Shikimate dehydrogenase (NADP(+)), gene aroE (Shew185_0035), UniProt A6WHB9, EC 1.1.1.25
  shikimate + NADP(+) = 3-dehydroshikimate + NADPH + H(+) [RHEA:17737]
  Function: Involved in the biosynthesis of the chorismate, which leads to the biosynthesis of aromatic amino acids. Catalyzes the reversible NADPH linked reduction of 3-dehydroshikimate (DHSA) to yield shikimate (SA).
  Evidence for the pathway: by sequence model
Step 5 of 7: Shikimate kinase, gene aroK (Shew185_4084), UniProt A6WTR2, EC 2.7.1.71
  shikimate + ATP = 3-phosphoshikimate + ADP + H(+) [RHEA:13121]
  Cofactors: Mg(2+)
  Location: Cytoplasm
  Evidence for the pathway: by sequence model
Step 6 of 7: 3-phosphoshikimate 1-carboxyvinyltransferase, gene aroA (Shew185_2281), UniProt A6WNN0, EC 2.5.1.19
  3-phosphoshikimate + phosphoenolpyruvate => 5-O-(1-carboxyvinyl)-3-phosphoshikimate + phosphate [RHEA:21256]
  Location: Cytoplasm
  Evidence for the pathway: by sequence model
Step 7 of 7: Chorismate synthase, gene aroC (Shew185_2769), UniProt A6WQ14, EC 4.2.3.5
  5-O-(1-carboxyvinyl)-3-phosphoshikimate = chorismate + phosphate [RHEA:21020]
  Cofactors: FMNH2
  Function: Catalyzes the anti-1,4-elimination of the C-3 phosphate and the C-6 proR hydrogen from 5-enolpyruvylshikimate-3-phosphate (EPSP) to yield chorismate, which is the branch point compound that serves as the starting substrate for the three terminal pathways of aromatic amino acid biosynthesis. This reaction introduces a second double bond into the aromatic ring system.
  Evidence for the pathway: by sequence model
